Pathway: spermidine biosynthesis
Organism: Methylococcus capsulatus (strain ATCC 33009 / NCIMB 11132 / Bath)

Class: Amine and polyamine biosynthesis

Sub-pathway: spermidine from putrescine
Step 1 of 1: Polyamine aminopropyltransferase, gene speE (MCA2046), UniProt Q606H1, EC 2.5.1.16
  S-adenosyl 3-(methylsulfanyl)propylamine + putrescine = S-methyl-5'-thioadenosine + spermidine + H(+) [RHEA:12721]
  Location: Cytoplasm
  Function: Catalyzes the irreversible transfer of a propylamine group from the amino donor S-adenosylmethioninamine (decarboxy-AdoMet) to putrescine (1,4-diaminobutane) to yield spermidine.
  Evidence for the pathway: by sequence model
